Alpha-ribazole biosynthesis in Pseudoalteromonas translucida (strain TAC 125)

Class: Nucleoside biosynthesis

Sub-pathway: alpha-ribazole from 5,6-dimethylbenzimidazole
Step 1 of 2: Nicotinate-nucleotide--dimethylbenzimidazole phosphoribosyltransferase, gene cobT (PSHAa2999), UniProt Q3IK32, EC 2.4.2.21
  5,6-dimethylbenzimidazole + nicotinate beta-D-ribonucleotide = alpha-ribazole 5'-phosphate + nicotinate + H(+) [RHEA:11196]
  Evidence for the pathway: by sequence model
